# Ubiquitin E3 ligase (CHEK1, CUL1)

Organism: Homo sapiens
Source: CORUM
Purification: coimmunoprecipitation
Reference: PMID 16137618

Ubiquitin E3 ligases covalently attach ubiquitin to a lysine residue on a target protein. Polyubiquitination marks proteins for degradation by the proteasome. The Chk1 kinase is a major effector of S phase checkpoint signaling during the cellular response to genotoxic stress. Replicative stress induces the polyubiquitination and degradation of Chk1 in human cells.

Subunits (2):
- CHEK1 (checkpoint kinase 1): Serine/threonine-protein kinase Chk1
- CUL1 (cullin 1): Cullin-1

Functions: nucleus; ubiquitin-dependent protein catabolic process; DNA damage response; protein ubiquitination; proteasome-mediated ubiquitin-dependent protein catabolic process
